OptFlux repository model iCyh755: Nicotinate and nicotinamide metabolism
Organism: an organism that the file does not name
13 reactions and 13 genes.
The model file names no subsystems; reactions are grouped by the subsystem or pathway that their identifiers have in BiGG, VMH, KEGG or MetaCyc, so a group may be only a fragment of its pathway.

1. ATP:NAD+ 2'-phosphotransferase, EC 2.7.1.23
   NAD + ATP → H+ + ADP + NADP  (cytosol)
   Genes: (Cyan8802_4415) or (Cyan8802_0064)

2. ATP:nicotinamide-nucleotide adenylyltransferase, EC 2.7.7.1
   H+ + ATP + Nicotinamide ribonucleotide ⇌ NAD + PPi  (cytosol)
   Genes: Cyan8802_0270

3. L-aspartate oxidase, EC 1.4.3.16
   L-Aspartate + O2 → H2O2 + H+ + Iminoaspartate  (cytosol)
   Genes: Cyan8802_0723

4. quinolinate synthase, EC 2.5.1.72
   Glycerone-phosphate + Iminoaspartate → 2 H2O + H+ + Phosphate + Quinolinate  (cytosol)
   Genes: Cyan8802_0815

5. Nicotinate-nucleotide:pyrophosphate phosphoribosyltransferase, EC 2.4.2.19
   2 H+ + PRPP + Quinolinate → CO2 + PPi + Nicotinate ribonucleotide  (cytosol)
   Genes: Cyan8802_4256

6. Nicotinate D-ribonucleotide:pyrophosphate phosphoribosyltransferase, EC 2.4.2.11
   PPi + Nicotinate ribonucleotide ⇌ H+ + PRPP + Niacin  (cytosol)
   Genes: Cyan8802_0271

7. nicotinic acid mononucleotide pyrophosphorylase, EC 2.4.2.11
   H2O + ATP + PRPP + Niacin → ADP + Phosphate + PPi + Nicotinate ribonucleotide  (cytosol)
   Genes: Cyan8802_0271

8. ATP:nicotinamide-nucleotide adenylyltransferase, EC 2.7.7.18
   H+ + ATP + Nicotinate ribonucleotide ⇌ PPi + Deamido-NAD  (cytosol)
   Genes: Cyan8802_0270

9. Deamido-NAD+:L-glutamine amido-ligase (AMP-forming), EC 6.3.5.1
   H2O + ATP + L-Glutamine + Deamido-NAD → L-Glutamate + NAD + H+ + PPi + AMP  (cytosol)
   Genes: Cyan8802_0268

10. Deamino-NAD+:ammonia ligase (AMP-forming), EC 6.3.1.5
   NH3 + ATP + Deamido-NAD → NAD + H+ + PPi + AMP  (cytosol)
   Genes: Cyan8802_0268

11. Nicotinamide ribonucleotide phosphohydrolase, EC 3.1.3.5
   H2O + Nicotinamide ribonucleotide ⇌ H+ + Phosphate + N-Ribosylnicotinamide  (cytosol)
   Genes: Cyan8802_0854

12. NADPH:NAD+ oxidoreductase (B-specific), EC 1.6.1.1, 1.6.1.2, 1.6.1.3
   NAD + NADPH → NADH + NADP  (cytosol)
   Genes: Cyan8802_3200 and Cyan8802_3202

13. NADP phosphatase, EC 3.1.3.-
   H2O + NADP → NAD + H+ + Phosphate  (cytosol)
   Genes: Cyan8802_2369 and Cyan8802_1407